Organism: Yersinia pestis (strain Pestoides F)

Member: Lipoprotein signal peptidase, gene lspA (YPDSF_3156), UniProt A4TQF2, EC 3.4.23.36
  Release of signal peptides from bacterial membrane prolipoproteins. Hydrolyzes -Xaa-Yaa-Zaa-|-(S,diacylglyceryl)Cys-, in which Xaa is hydrophobic (preferably Leu), and Yaa (Ala or Ser) and Zaa (Gly or Ala) have small, neutral side chains.
  Location: Cell inner membrane; Multi-pass membrane protein
  Function: This protein specifically catalyzes the removal of signal peptides from prolipoproteins.
  Evidence for the pathway: by sequence model

Pathway: lipoprotein biosynthesis (signal peptide cleavage) (protein modification) in Yersinia pestis (strain Pestoides F).
